cyclohexyl methylphosphonofluoridate
Homo sapiens, Comparative Toxicogenomics Database, MeSH C053914

Cyclohexyl methylphosphonofluoridate results in increased expression of mRNA:
- ALOXE3, CYP19A1, CYP1A1, CYP2B6 (PMID 39228234)

Cyclohexyl methylphosphonofluoridate analog results in decreased activity of protein:
- ACHE, BCHE (PMID 19715346)

Cyclohexyl methylphosphonofluoridate results in decreased activity of protein:
- ACHE (PMID 17370251)
- BCHE (PMID 19428953)

Cyclohexyl methylphosphonofluoridate analog results in decreased activity of protein mutant form:
- ACHE (PMID 20382137)

Cyclohexyl methylphosphonofluoridate results in increased metabolism of protein:
- ACHE (PMID 20412789)

Interactions in context:
- 1,3-bis(2-hydroxyiminomethylpyridinium)propane inhibits the reaction [cyclohexyl methylphosphonofluoridate results in decreased activity of ACHE protein] (PMID 26210933)
- 1-((4-(aminocarbonyl)pyridinio)trimethylene)-2-((hydroxyimino)methyl)pyridinium inhibits the reaction [cyclohexyl methylphosphonofluoridate results in decreased activity of ACHE protein] (PMID 26210933, 27129421)
- 1,4-bis(2-hydroxyiminomethylpyridinium)butane inhibits the reaction [cyclohexyl methylphosphonofluoridate results in decreased activity of ACHE protein] (PMID 26210933)
- 1,4-bis(4-hydroxyiminomethylpyridinium)butane dibromide inhibits the reaction [cyclohexyl methylphosphonofluoridate results in decreased activity of ACHE protein] (PMID 26210933)
- 1-(4-carbamoylpyridinium)-4-(4-hydroxyiminomethylpyridinium)but-2-ene inhibits the reaction [cyclohexyl methylphosphonofluoridate results in decreased activity of ACHE protein] (PMID 26210933)
- 1-(4-hydroxyiminomethylpyridinium)-3-(carbamoylpyridinium) propane dibromide inhibits the reaction [cyclohexyl methylphosphonofluoridate results in decreased activity of ACHE protein] (PMID 26210933)
- 1-(4-hydroxyiminomethylpyridinium)-3-pyridiniumpropane inhibits the reaction [cyclohexyl methylphosphonofluoridate results in decreased activity of ACHE protein] (PMID 26210933)
- 1-(4-hydroxyiminomethylpyridinium)-4-(4-carbamoylpyridinium)butane inhibits the reaction [cyclohexyl methylphosphonofluoridate results in decreased activity of ACHE protein] (PMID 26210933)
- 4-amino-2-((diethylamino)methyl)phenol analog inhibits the reaction [cyclohexyl methylphosphonofluoridate results in decreased activity of ACHE protein] (PMID 30312685)
- asoxime chloride affects the reaction [cyclohexyl methylphosphonofluoridate results in decreased activity of ACHE protein] (PMID 25451328)
- asoxime chloride inhibits the reaction [cyclohexyl methylphosphonofluoridate analog results in decreased activity of ACHE protein] (PMID 22982773)
- asoxime chloride inhibits the reaction [cyclohexyl methylphosphonofluoridate results in decreased activity of ACHE protein] (PMID 17370251, 20433814, 21930118)
- Cholinesterase Reactivators inhibits the reaction [cyclohexyl methylphosphonofluoridate binds to and results in decreased activity of ACHE protein] (PMID 22975155)
- cyclohexyl methylphosphonofluoridate binds to and results in decreased activity of ACHE protein (PMID 22975155, 33538594)
- diacetylmonoxime inhibits the reaction [cyclohexyl methylphosphonofluoridate binds to and results in decreased activity of ACHE protein] (PMID 22975155)
- Edrophonium inhibits the reaction [asoxime chloride inhibits the reaction [cyclohexyl methylphosphonofluoridate results in decreased activity of ACHE protein]] (PMID 25522658)
- HLo 7 affects the reaction [cyclohexyl methylphosphonofluoridate results in decreased activity of ACHE protein] (PMID 25451328)
- HLo 7 inhibits the reaction [cyclohexyl methylphosphonofluoridate results in decreased activity of ACHE protein] (PMID 26210933)
- HS 3 inhibits the reaction [cyclohexyl methylphosphonofluoridate results in decreased activity of ACHE protein] (PMID 26210933)
- Imipramine inhibits the reaction [asoxime chloride inhibits the reaction [cyclohexyl methylphosphonofluoridate results in decreased activity of ACHE protein]] (PMID 25522658)
- isonitrosoacetone inhibits the reaction [cyclohexyl methylphosphonofluoridate binds to and results in decreased activity of ACHE protein] (PMID 22975155)
- isonitrosoacetone inhibits the reaction [cyclohexyl methylphosphonofluoridate results in decreased activity of ACHE protein] (PMID 21930118)
- K075 compound inhibits the reaction [cyclohexyl methylphosphonofluoridate results in decreased activity of ACHE protein] (PMID 26210933)
- K117 compound inhibits the reaction [cyclohexyl methylphosphonofluoridate results in decreased activity of ACHE protein] (PMID 26210933)
- K127 compound inhibits the reaction [cyclohexyl methylphosphonofluoridate results in decreased activity of ACHE protein] (PMID 26210933)
- N,N'-monomethylenebis(pyridiniumaldoxime) affects the reaction [cyclohexyl methylphosphonofluoridate results in decreased activity of ACHE protein] (PMID 25451328)
- N,N'-monomethylenebis(pyridiniumaldoxime) inhibits the reaction [cyclohexyl methylphosphonofluoridate binds to and results in decreased activity of ACHE protein] (PMID 22975155)
- N,N'-monomethylenebis(pyridiniumaldoxime) inhibits the reaction [cyclohexyl methylphosphonofluoridate results in decreased activity of ACHE protein] (PMID 20433814, 20888357, 26210933)
- Obidoxime Chloride affects the reaction [cyclohexyl methylphosphonofluoridate results in decreased activity of ACHE protein] (PMID 27153754)
- [Obidoxime Chloride co-treated with asoxime chloride] inhibits the reaction [cyclohexyl methylphosphonofluoridate results in decreased activity of ACHE protein] (PMID 27153754)
- Obidoxime Chloride inhibits the reaction [cyclohexyl methylphosphonofluoridate analog results in decreased activity of ACHE protein] (PMID 22982773)
- Obidoxime Chloride inhibits the reaction [cyclohexyl methylphosphonofluoridate results in decreased activity of ACHE protein] (PMID 17370251, 22982773, 25522658)
- PON1 protein alternative form inhibits the reaction [cyclohexyl methylphosphonofluoridate results in decreased activity of ACHE protein] (PMID 21807078)
- Pralidoxime Compounds inhibits the reaction [cyclohexyl methylphosphonofluoridate results in decreased activity of ACHE protein] (PMID 18555982, 27129421)
- pralidoxime inhibits the reaction [cyclohexyl methylphosphonofluoridate binds to and results in decreased activity of ACHE protein] (PMID 22975155)
- pralidoxime inhibits the reaction [cyclohexyl methylphosphonofluoridate results in decreased activity of ACHE protein] (PMID 20433814, 25451328, 26210933)
- pyridine-2-aldoxime analog inhibits the reaction [cyclohexyl methylphosphonofluoridate results in decreased activity of ACHE protein] (PMID 26210933)
- pyridine-4-aldoxime analog inhibits the reaction [cyclohexyl methylphosphonofluoridate results in decreased activity of ACHE protein] (PMID 26210933)
- RS194B analog inhibits the reaction [cyclohexyl methylphosphonofluoridate binds to and results in decreased activity of ACHE protein] (PMID 22975155)
- RS194B inhibits the reaction [cyclohexyl methylphosphonofluoridate binds to and results in decreased activity of ACHE protein] (PMID 22975155)
- RS41A inhibits the reaction [cyclohexyl methylphosphonofluoridate binds to and results in decreased activity of ACHE protein] (PMID 22975155)
- trimethylene-bis(4-hydroxyiminomethylpyridinium) inhibits the reaction [cyclohexyl methylphosphonofluoridate results in decreased activity of ACHE protein] (PMID 26210933)
- HLo 7 inhibits the reaction [cyclohexyl methylphosphonofluoridate results in decreased activity of BCHE protein] (PMID 25450746)
- Oximes analog inhibits the reaction [cyclohexyl methylphosphonofluoridate results in decreased activity of BCHE protein] (PMID 31863869)
- PON1 protein alternative form inhibits the reaction [cyclohexyl methylphosphonofluoridate results in decreased activity of BCHE protein] (PMID 21807078)
- PEPD protein results in increased hydrolysis of cyclohexyl methylphosphonofluoridate (PMID 20176006, 22677456)
- PON1 protein results in increased hydrolysis of cyclohexyl methylphosphonofluoridate (PMID 20176005, 20176006)
